Ortholog: proline-rich transmembrane protein 2
KEGG ortholog K23897
Symbol: PRRT2

[Diseases]
  Primary dystonia (H00831)
  Benign familial infantile seizure (H02362)
  Familial infantile convulsions with paroxysmal choreoathetosis (H03048)

[Functional classification]
  KEGG Orthology (KO) > Brite Hierarchies > Protein families: signaling and cellular processes > Transporters
  Transporters > Other transporters > Accessory factors involved in transport

[Genes in model organisms]
  Homo sapiens (human): PRRT2
  Mus musculus (house mouse): Prrt2
  Rattus norvegicus (rat): Prrt2
  Danio rerio (zebrafish): prrt2, LOC798483

[Cross-references]
  TC: 8.A.58.2.1

[References]
  Fruscione F et al. PRRT2 controls neuronal excitability by negatively modulating Na+ channel 1.2/1.6 activity. Brain 141:1000-1016 (2018) doi:10.1093/brain/awy051
